ATP6V1G3: pathway-derived functional interactions
Reactome functional interaction network. Organism: Homo sapiens.

ATP6V1G3 is acted on by [activation] CASTOR1, CASTOR2, FLCN, FNIP1, FNIP2, SAMTOR, SESN1, SESN2.
ATP6V1G3 is functionally linked, without direction, to [activation, inhibition] DEPDC5, ITFG2, KICS2, KPTN, MIOS, NPRL2, NPRL3, SEC13, SEH1L, SZT2, WDR24, WDR59.
ATP6V1G3 is functionally linked, without direction, to [same complex, shared input] ATP6AP1, MLST8, MTOR, RHEB, RPTOR, SLC38A9.
ATP6V1G3 is functionally linked, without direction, to [same complex] ATP6V0A1, ATP6V0A2, ATP6V0A4, ATP6V0B, ATP6V0C, ATP6V0D1, ATP6V0D2, ATP6V0E1, ATP6V0E2, ATP6V1A, ATP6V1B1, ATP6V1B2, ATP6V1C1, ATP6V1C2, ATP6V1D, ATP6V1E1, ATP6V1E2, ATP6V1F, ATP6V1H, LAMTOR1, LAMTOR2, LAMTOR3, LAMTOR4, LAMTOR5, RRAGA, RRAGB, RRAGC, RRAGD, TCIRG1.
ATP6V1G3 is inhibited by (-) [inhibition] SH3BP4.